PPP2CA (protein phosphatase 2, catalytic subunit, alpha isozyme)
Signalling relations curated in SPIKE. Organism: Homo sapiens.

- Member of: PPP2 (family); PPP2 catalitic (family); PP2A (complex); PP2A-C (family)
- Upstream: JAK2 inhibits (-) PPP2CA by phosphorylation [Yokoyama 2001, PMID 11440634]
- Upstream: TIPRL inhibits (-) PPP2CA by physical interaction [McConnell 2007, PMID 17384681]
- Downstream: PPP2CA inhibits (-) AXIN1 by dephosphorylation [Strovel 2000, PMID 10644691]
- Downstream: PPP2CA inhibits (-) APC by dephosphorylation [Ikeda 2000, PMID 10698523]
- Downstream: PPP2CA inhibits (-) ATM by dephosphorylation [Goodarzi 2004, PMID 15510216]
- Interacts with: MAP3K7 [PMID 18299321]; TRIP13 (IP) [PMID 16189514]; BCL2 (IP) [PMID 15225643]; FOXO3 [PMID 17322870, 19029949]; ISYNA1 (Y2H) [PMID 16169070]; IER3 (IP) [PMID 16456541]; CCNG2 (IP) [PMID 16189514]; STAT5A [PMID 11440634]; TP53 (IP) [PMID 16713569]; TSC2 [PMID 17163575]; RACGAP1 [PMID 18201571]; AXIN1 [PMID 11742073]; RRAS [PMID 17163575]; RPS6KB1 [PMID 11438723]; SGO2 (Y2H) [PMID 17145710]; SGO1 (Y2H) [PMID 17145710]; DVL1 [PMID 10644691]; SIK2 (Y2H) [PMID 17145710]; MRPS26 (IP) [PMID 16169070]; AKT1 [PMID 11438723]; TLX1 [PMID 9009195]; DVL3 [PMID 10644691]; JAK2 [PMID 7651724]; PPP2R5C [PMID 1328865]; PPP2R5B (IP) [PMID 16456541]
- Interacts with: PTN (IP) [PMID 16169070, 16713569]